Flunarizine H1-Antihistamine Action (SMP0061047, PW061997)

Organism: Homo sapiens
Category: Metabolite Pathway / Drug Action

Summary
Flunarizine is a first-generation H1-antihistamine. H1-antihistamines interfere with the agonist action of histamine at the H1 receptor and are administered to attenuate inflammatory process in order to treat conditions such as allergic rhinitis, allergic conjunctivitis, and urticaria. Reducing the activity of the NF-κB immune response transcription factor through the phospholipase C and the phosphatidylinositol (PIP2) signalling pathways also decreases antigen presentation and the expression of pro-inflammatory cytokines, cell adhesion molecules, and chemotactic factors. Furthermore, lowering calcium ion concentration leads to increased mast cell stability which reduces further histamine release. First-generation antihistamines readily cross the blood-brain barrier and cause sedation and other adverse central nervous system (CNS) effects (e.g. nervousness and insomnia). Second-generation antihistamines are more selective for H1-receptors of the peripheral nervous system (PNS) and do not cross the blood-brain barrier. Consequently, these newer drugs elicit fewer adverse drug reactions.

Proteins
Gβ (GNB1, P62873); Protein kinase C beta type (PRKCB, P05771); Inositol 1,4,5-trisphosphate receptor type 1 (ITPR1, Q14643); Guanine nucleotide-binding protein G(q) subunit alpha (GNAQ, P50148); 1-phosphatidylinositol 4,5-bisphosphate phosphodiesterase beta-1 (PLCB1, Q9NQ66); Gγ (GNG2, P59768); Nuclear factor NF-kappa-B p105 subunit (NFKB1, P19838); Histamine H1 receptor (HRH1, P35367)

Metabolites
1,2-diacyl-sn-glycerol; Calcium; Flunarizine; Guanosine diphosphate; Guanosine triphosphate; Histamine; Inositol 1,4,5-trisphosphate; Water; phosphatidylinositol 4,5-bisphosphate

Steps
1. Transport: Calcium [Endoplasmic Reticulum] => Calcium [Cytoplasm]; transporter: Inositol 1,4,5-trisphosphate receptor type 1 (ITPR1)
2. Histamine H1 receptor (Homo sapiens)_Gαq (Homo sapiens)_Guanosine diphosphate_Gβγ (Homo sapiens) (HRH1, GNAQ, GNB1, GNG2) => Histamine_Histamine H1 receptor (Homo sapiens) (HRH1) + Guanosine triphosphate_Gαq (Homo sapiens) (GNAQ) + Gβγ (GNB1, GNG2); in Cell Membrane
3. Water + phosphatidylinositol 4,5-bisphosphate => 1,2-diacyl-sn-glycerol + Inositol 1,4,5-trisphosphate; catalysed by 1-phosphatidylinositol 4,5-bisphosphate phosphodiesterase beta-1 (PLCB1); in Cell Membrane

Regulation
[Guanosine triphosphate:Gαq] activates (+) Phospholipase C, beta 1
Histamine activates (+) [Histamine H1 receptor:Gαq:Guanosine diphosphate:Gβγ]
1,2-Diacyl-sn-glycerol activates (+) protein kinase C beta
Inositol 1,4,5-trisphosphate activates (+) Inositol 1,4,5-trisphosphate receptor type 1 (ITPR1)
protein kinase C beta activates (+) Nuclear factor NF-kappa-B p105 subunit (NFKB1)
Calcium activates (+) protein kinase C beta
Flunarizine inhibits (-) [Histamine:Histamine H1 receptor]

Linked pathways
Mast Cells Release Histamine via Histamine

References
PMID 22035879, PMID 7913608, PMID 2174351, PMID 11118617, PMID 10760467, PMID 9628581, PMID 27108799, PMID 3095147, PMID 16710414, PMID 10833460, PMID 17974005